EC 4.2.1.79: 2-methylcitrate dehydratase (BRENDA)
Reaction: (2S,3S)-2-hydroxybutane-1,2,3-tricarboxylate = (Z)-but-2-ene-1,2,3-tricarboxylate + H2O
Class: Lyases > Carbon-oxygen lyases > Hydro-lyases
Synonyms: 2-Methylcitrate hydro-lyase, Dehydratase, 2-methylcitrate, PrpD, methylcitrate dehydratase, 2-methylcitrate dehydratase, 2-MC dehydratase, 2-methylcitrate dehydratase 1, mmgE, SePrpD, STM0370
BRENDA pathways: propionate fermentation
KEGG pathways: Propanoate metabolism
MetaCyc pathways: 2-methylcitrate cycle I; 2-methylcitrate cycle II

Protein in Escherichia coli: prpD (P77243) (gene prpD, part of the prp operon, induction and expression depends on propionate during growth) [Brock 2002]; K12, several strains, gene prpD of the propionate catabolism operon prpRBCDE, the enzyme is identical with aconitase AcnC [Blank 2002]; prpD (P77243) [Reddick 2017, Rocco 2017]
Natural substrates and products in Escherichia coli: (2S,3S)-hydroxybutane-1,2,3-tricarboxylate <=> (Z)-but-2-ene-1,2,3-tricarboxylate + H2O (enzyme performs the isomerization of (2S,3S)-methylcitrate to (2R,3S)-2-methylisocitrate together with aconitase, both enzymes are essential, overview) [Brock 2002]; 2-Hydroxybutane-1,2,3-tricarboxylate -> (Z)-But-2-ene-1,2,3-tricarboxylate + H2O (metabolic function) [Blank 2002]; (2S,3S)-2-methylcitrate -> cis-2-methylaconitate (the enzyme is involved in the methylcitric acid cycle) [Reddick 2017]; (2S,3S)-2-hydroxybutane-1,2,3-tricarboxylate -> (Z)-but-2-ene-1,2,3-tricarboxylate + H2O [Rocco 2017]
Substrates and products in Escherichia coli: (2S,3S)-2-methylcitrate -> cis-2-methylaconitate + H2O [Brock 2002]; (2S,3S)-hydroxybutane-1,2,3-tricarboxylate -> (Z)-but-2-ene-1,2,3-tricarboxylate + H2O (i.e. 2-methylcitrate, highly specific for, stereospecific for (2S,3S)-methylcitrate, the reverse reaction is an unusual syn-elimination; product: i.e. 2-methyl-cis-aconitate) [Brock 2002]; cis-aconitate -> ? (5fold lower activity than with 2-methylcitrate) [Brock 2002]; (2R,3S)-isocitrate and citrate are poor substrates, no activity with trans-aconitate, threo-2-methylisocitrate, erythro-2-methylisocitrate, (S)-malate and (R)-malate [Brock 2002]; (S)-malate -> ? [Blank 2002]; 2-Hydroxybutane-1,2,3-tricarboxylate -> (Z)-But-2-ene-1,2,3-tricarboxylate + H2O (i.e. 2-methylcitrate, best substrate; product: i.e. 2-methyl-cis-aconitate) [Blank 2002]; citrate -> ? [Blank 2002]; D-malate -> ? [Blank 2002]; D-tartrate -> ? [Blank 2002]; DL-citramalate -> ? [Blank 2002]; DL-isocitrate -> ? [Blank 2002]; L-tartrate -> ? [Blank 2002]; meso-tartrate -> ? [Blank 2002]; substrate specificity, no activity with cis-aconitate and related substances containing double bonds, overview [Blank 2002]; (2S,3S)-2-methylcitrate -> cis-2-methylaconitate (the MmgE enzyme is not a stereospecific 2-methylcitrate dehydratase because it can dehydrate at least two of the four diastereomers of 2-methylcitrate to yield either (E)-2-methylaconitate or (Z)-2-methylaconitate) [Reddick 2017]; (2S,3S)-2-hydroxybutane-1,2,3-tricarboxylate -> (E)-but-2-ene-1,2,3-tricarboxylate + H2O [Rocco 2017]; the PrpD enzyme from Escherichia coli is not a stereospecific 2-methylcitrate dehydratase because it can dehydrate at least two of the four diastereomers of 2-methylcitrate to yield either (E)-2-methylaconitate or (Z)-2-methylaconitate, but the physiological pathways proceed via (Z)-2-methylaconitate, which serves as the substrate for the citB enzyme in the synthesis of 2-methylisocitrate [Rocco 2017]
Metals and ions in Escherichia coli: Fe2+ (enzyme possesses 1 unstable iron-sulfur center per monomer, required for activity, can be reconstituted by Fe2+ under reducing conditions) [Blank 2002]
Activators (+) in Escherichia coli: gene prpD, part of the prp operon, induction and expression depends on propionate during growth [Brock 2002]; propionate (induces the enzyme expression from acnC and prpD) [Blank 2002]
KM in Escherichia coli: 0.44 mM for (2S,3S)-2-methylcitrate [Brock 2002]
Specific activity in Escherichia coli: 0.005 µmol/min/mg (partially purified AcnC) [Blank 2002]; 0.8 µmol/min/mg (purified PrpD) [Blank 2002]
Function in Escherichia coli: metabolism (the enzyme is involved in the methylcitric acid cycle) [Reddick 2017]; metabolism (the enzyme is involved in the 2-methylcitric acid cycle, overview) [Rocco 2017]; physiological function (the PrpD enzyme from Escherichia coli is not a stereospecific 2-methylcitrate dehydratase because it can dehydrate at least two of the four diastereomers of 2-methylcitrate to yield either (E)-2-methylaconitate or (Z)-2-methylaconitate, but the physiological pathways proceed via (Z)-2-methylaconitate, which serves as the substrate for the citB enzyme in the synthesis of 2-methylisocitrate) [Rocco 2017]
Source tissue in Escherichia coli: culture condition:propionate-grown cell [Brock 2002]
Subunits in Escherichia coli: monomer (1 * 54000, SDS-PAGE) [Blank 2002]
Molecular weight in Escherichia coli: 54000 Da (gel filtration) [Brock 2002]; 54000 Da (gel filtration and native PAGE) [Blank 2002]
pH optimum in Escherichia coli: 7.5 (assay at) [Brock 2002]; 7-8 (for AcnC and PrpD) [Blank 2002]; 8 (assay at) [Rocco 2017]
Temperature optimum in Escherichia coli: 37 °C (assay at) [Blank 2002]; 25-37 °C (assay at) [Rocco 2017]
pI in Escherichia coli: 5.7 (isoelectric focusing) [Brock 2002]
Thermal stability in Escherichia coli: 50 °C (half-life is 30 min for both AcnC and PrpD) [Blank 2002]
Cloning in Escherichia coli: genomic structure of prp operon, expression studies in Escherichia coli K12 strain W3350, and overexpression of the N-terminally His-tagged enzyme [Brock 2002]; DNA and amino acid sequence determination and analysis, genomic organization, expression of AcnC in AcnABnull strain, overexpression of PrpD in AcnABnull strain [Blank 2002]; gene prpD, the mother cell metabolic gene (mmg) operon encodes homologues from the methylcitric acid cycle [Rocco 2017]
Purification in Escherichia coli: recombinant His-tagged enzyme from overexpressing strain [Brock 2002]; AcnC partially 0.25fold from AcnABnull strain, PrpD 14.3fold from overexpression in AcnABnull strain [Blank 2002]
Names used in Escherichia coli: methylcitrate dehydratase [Brock 2002]; PrpD [Brock 2002, Blank 2002, Reddick 2017, Rocco 2017]; 2-methylcitrate dehydratase [Reddick 2017]

Protein in Yarrowia lipolytica: formerly Saccaromycopsis lipolytica [Aoki 1980, Aoki 1981, Tabuchi 1981]
Natural substrates and products in Yarrowia lipolytica: 2-Hydroxybutane-1,2,3-tricarboxylate -> ? (methylcitric acid cycle, propionyl-CoA oxidation) [Aoki 1980, Aoki 1981, Tabuchi 1981]
Substrates and products in Yarrowia lipolytica: 2-Hydroxybutane-1,2,3-tricarboxylate -> (Z)-But-2-ene-1,2,3-tricarboxylate + H2O (i.e. 2-methylcitrate) [Aoki 1980, Aoki 1981]; not: citrate, threo-DL-isocitrate, threo-D-2-methylisocitrate, DL-homocitrate, DL-citramalate [Aoki 1980]; (Z)-But-2-ene-1,2,3-tricarboxylate + H2O -> 2-Hydroxybutane-1,2,3-tricarboxylate (r; product: r) [Tabuchi 1981]; (Z)-But-2-ene-1,2,3-tricarboxylate + H2O -> 2-Hydroxybutane-1,2,3-tricarboxylate (r; product: i.e. 2-methylcitrate) [Tabuchi 1981]; (Z)-But-2-ene-1,2,3-tricarboxylate + H2O -> 2-Hydroxybutane-1,2,3-tricarboxylate (i.e. 2-methyl-cis-aconitate; product: r) [Tabuchi 1981]; (Z)-But-2-ene-1,2,3-tricarboxylate + H2O -> 2-Hydroxybutane-1,2,3-tricarboxylate (i.e. 2-methyl-cis-aconitate; product: i.e. 2-methylcitrate) [Tabuchi 1981]; 2-Hydroxybutane-1,2,3-tricarboxylate -> (Z)-But-2-ene-1,2,3-tricarboxylate + H2O (r; product: r) [Tabuchi 1981]; 2-Hydroxybutane-1,2,3-tricarboxylate -> (Z)-But-2-ene-1,2,3-tricarboxylate + H2O (i.e. 2-methylcitrate; product: r) [Tabuchi 1981]
Activators (+) in Yarrowia lipolytica: no requirement for AMP, ADT, ATP, NAD(P)+, NAD(P)H, pyruvate [Aoki 1981]
Inhibitors (-) in Yarrowia lipolytica: Ag+ [Aoki 1981]; citrate (competitive) [Aoki 1981]; Cu2+ [Aoki 1981]; DL-Fluorocitrate (competitive) [Aoki 1981]; Hg2+ [Aoki 1981]; iodoacetate [Aoki 1981]; not: chelating agents [Aoki 1981]; Ni2+ [Aoki 1981]; p-chloromercuribenzoate [Aoki 1981]; Pb2+ [Aoki 1981]; threo-Isocitrate (competitive) [Aoki 1981]; tricarballylate (competitive) [Aoki 1981]; Zn2+ [Aoki 1981]
KM in Yarrowia lipolytica: 0.19 mM for 2-Hydroxybutane-1,2,3-tricarboxylate (diastereomer) [Aoki 1981]
Specific activity in Yarrowia lipolytica: 1.08 µmol/min/mg [Aoki 1980]
Localisation in Yarrowia lipolytica: cytoplasm [Aoki 1980, Aoki 1981]
Subunits in Yarrowia lipolytica: monomer (1 * 79000, SDS-PAGE) [Aoki 1981]
Molecular weight in Yarrowia lipolytica: 78000-79000 Da (gel filtration) [Aoki 1980, Aoki 1981]; 79000 Da (1 * 79000, SDS-PAGE) [Aoki 1981]
pH optimum in Yarrowia lipolytica: 6.5-7 [Aoki 1980, Tabuchi 1981]
pH range in Yarrowia lipolytica: 5.5-8.5 [Aoki 1980, Tabuchi 1981]
Temperature optimum in Yarrowia lipolytica: 25-40 °C [Tabuchi 1981]
Temperature range in Yarrowia lipolytica: 15-45 °C [Tabuchi 1981]
pH stability in Yarrowia lipolytica: 6.5-7.5 [Tabuchi 1981]
Thermal stability in Yarrowia lipolytica: 40 °C (30 min, stable) [Tabuchi 1981]; 60 °C (30 min, complete inactivation) [Tabuchi 1981]
Stability in Yarrowia lipolytica: unstable in Tris-HCl buffer [Tabuchi 1981]
Storage in Yarrowia lipolytica: liquid N2, 0.05 M potassium phosphate buffer, pH 6.5, stable for more than 6 months [Aoki 1981]

Protein in Salmonella enterica: gene prpD [Gulick 2002]; prpD (P74840) (prpBCDE operon; serovar Typhimurium LT2, gene prpD of the prpBCDE operon) [Horswill 2001]; studied in [Rocco 2010]
Natural substrates and products in Salmonella enterica: 2-Hydroxybutane-1,2,3-tricarboxylate -> (Z)-But-2-ene-1,2,3-tricarboxylate + H2O [Horswill 2001]; the enzyme and the aconitase perform the 2-methylcitric acid cycle, overview [Horswill 2001]
Substrates and products in Salmonella enterica: 2-Hydroxybutane-1,2,3-tricarboxylate -> (Z)-But-2-ene-1,2,3-tricarboxylate + H2O (i.e. 2-methylcitrate; product: i.e. 2-methyl-cis-aconitate) [Gulick 2002, Horswill 2001]; cis-aconitate -> ? [Horswill 2001]; citrate -> ? (low activity with) [Horswill 2001]; enzyme does not catalyze the hydration of 2-methyl-cis-aconitate to 2-methylisocitrate, isocitrate is no substrate [Horswill 2001]; 2-methylcitrate -> 2-methyl-cis-aconitate + H2O [Rocco 2010]; PrpD does not catabolize 2-methylcitrate which is produced by the Krebs cycle enzyme citrate synthase GltA [Rocco 2010]
Cofactors in Salmonella enterica: the enzyme contains no iron-sulfur center [Horswill 2001]
Metals and ions in Salmonella enterica: no requirement for metal ions and reducing agents [Horswill 2001]
Specific activity in Salmonella enterica: 0.2 µmol/min/mg (purified recombinant His-tagged enzyme, substrate citrate) [Horswill 2001]; 2.6 µmol/min/mg (purified recombinant His-tagged enzyme, substrate cis-aconitate) [Horswill 2001]; 2.8 µmol/min/mg (purified recombinant His-tagged enzyme, substrate 2-methylcitrate) [Horswill 2001]
pH optimum in Salmonella enterica: 8 (assay at) [Horswill 2001]
Temperature optimum in Salmonella enterica: 37 °C (assay at) [Horswill 2001]
Crystal structure in Salmonella enterica: purified recombinant His-tagged enzyme, 11.7 mg/ml, in 10 mM HEPES, pH 7.5, optimization of crystallization conditions with precipitant solution containing PEG or pentaerythriol propoxylate and pentaerythriol ethoxylate, overview, X-ray diffraction structure determination and analysis at beyond 2.0 A resolution [Gulick 2002]
Cloning in Salmonella enterica: gene prpD in the operon prpBCDE, DNA sequence determination nand analysis, overexpression as N-terminally His-tagged protein in Escherichia coli BL21(DE3) [Horswill 2001]
Purification in Salmonella enterica: recombinant His-tagged enzyme from Escherichia coli BL21(DE3), to homogeneity [Horswill 2001]
Names used in Salmonella enterica: PrpD [Gulick 2002, Horswill 2001, Rocco 2010]; 2-MC dehydratase [Rocco 2010]; 2-methylcitrate dehydratase [Rocco 2010]

Protein in Bacillus subtilis: mmgE (P45859) [Reddick 2017, Rocco 2017]
Natural substrates and products in Bacillus subtilis: (2S,3S)-2-methylcitrate -> cis-2-methylaconitate (the enzyme is involved in the methylcitric acid cycle) [Reddick 2017]; (2S,3S)-2-hydroxybutane-1,2,3-tricarboxylate -> (Z)-but-2-ene-1,2,3-tricarboxylate + H2O [Rocco 2017]
Substrates and products in Bacillus subtilis: (2S,3S)-2-methylcitrate -> cis-2-methylaconitate (the MmgE enzyme is not a stereospecific 2-methylcitrate dehydratase because it can dehydrate at least two of the four diastereomers of 2-methylcitrate to yield either (E)-2-methylaconitate or (Z)-2-methylaconitate) [Reddick 2017]; (2S,3S)-2-hydroxybutane-1,2,3-tricarboxylate -> (E)-but-2-ene-1,2,3-tricarboxylate + H2O [Rocco 2017]; the MmgE enzyme is not a stereospecific 2-methylcitrate dehydratase because it can dehydrate at least two of the four diastereomers of 2-methylcitrate to yield either (E)-2-methylaconitate or (Z)-2-methylaconitate, but the physiological pathways proceed via (Z)-2-methylaconitate, which serves as the substrate for the citB enzyme in the synthesis of 2-methylisocitrate [Rocco 2017]
Function in Bacillus subtilis: metabolism (the enzyme is involved in the methylcitric acid cycle) [Reddick 2017]; metabolism (the enzyme is involved in the 2-methylcitric acid cycle, overview. The three genes, mmgDE and yqiQ (mmgF), provide three of the five steps of the methylcitric acid cycle, encoded in the mmg operon. The fourth step can be supplied by citB (aconitase), and the fifth probably missing step, the propionyl-CoA synthetase, is probably skipped because the beta-oxidation of methyl-branched fatty acids by the enzymes encoded by mmgABC produce propionyl-CoA. The 2-methylisocitrate produced by CitB is converted to pyruvate and succinate by the enzyme YqiQ(MmgF)) [Rocco 2017]; physiological function (the MmgE enzyme is not a stereospecific 2-methylcitrate dehydratase because it can dehydrate at least two of the four diastereomers of 2-methylcitrate to yield either (E)-2-methylaconitate or (Z)-2-methylaconitate, but the physiological pathways proceed via (Z)-2-methylaconitate, which serves as the substrate for the citB enzyme in the synthesis of 2-methylisocitrate) [Rocco 2017]
pH optimum in Bacillus subtilis: 8 (assay at) [Rocco 2017]
Temperature optimum in Bacillus subtilis: 25-37 °C (assay at) [Rocco 2017]
Cloning in Bacillus subtilis: expression in Escherichia coli BL21(DE3) [Reddick 2017]; gene mmgE, the mother cell metabolic gene (mmg) operon encodes homologues from the methylcitric acid cycle [Rocco 2017]
Names used in Bacillus subtilis: 2-methylcitrate dehydratase [Reddick 2017]; mmgE [Reddick 2017, Rocco 2017]; PrpD [Rocco 2017]

Protein in Shewanella oneidensis: gene acnD and prpF are both needed for full enzyme activity, they exist in place of or in addition to prpD [Grimek 2004]
Natural substrates and products in Shewanella oneidensis: 2-Hydroxybutane-1,2,3-tricarboxylate -> (Z)-But-2-ene-1,2,3-tricarboxylate + H2O [Grimek 2004]
Substrates and products in Shewanella oneidensis: 2-Hydroxybutane-1,2,3-tricarboxylate -> (Z)-But-2-ene-1,2,3-tricarboxylate + H2O (i.e. 2-methylcitrate, best substrate; product: i.e. 2-methyl-cis-aconitate) [Grimek 2004]; citrate -> cis-aconitate + H2O [Grimek 2004]; 2-methylisocitrate and isocitrate are no substrates for AcnD [Grimek 2004]
Metals and ions in Shewanella oneidensis: Fe2+ (AcnD enzyme possesses 1 unstable iron-sulfur center per monomer, absolutely required for activity, can be reconstituted by Fe2+ under reducing conditions) [Grimek 2004]
Activators (+) in Shewanella oneidensis: propionate (induces enzyme expression, enzyme is required for growth on propionate) [Grimek 2004]; PrpF (seems to be an accessory protein required to prevent oxidative damage of the Fe/S center of active AcnD enzyme, or is involved in synthesis or repair of the Fe/S cluster present in AcnD) [Grimek 2004]
Specific activity in Shewanella oneidensis: substrate specificity [Grimek 2004]
Temperature optimum in Shewanella oneidensis: 37 °C (assay at) [Grimek 2004]
Cloning in Shewanella oneidensis: expression of His-tagged AcnD and PrpF in Escherichia coli BL21(DE3), functional complementation of an enzyme-deficient mutant of Salmonella enterica only by expression of both AcnD and PrpF [Grimek 2004]
Purification in Shewanella oneidensis: recombinant His-tagged AcnD and PrpF from Escherichia coli BL21(DE3) [Grimek 2004]
Names used in Shewanella oneidensis: PrpD [Grimek 2004]

Protein in Salmonella enterica subsp. enterica serovar Typhimurium: prpD (P74840) [Rocco 2017]
Natural substrates and products in Salmonella enterica subsp. enterica serovar Typhimurium: (2S,3S)-2-hydroxybutane-1,2,3-tricarboxylate -> (Z)-but-2-ene-1,2,3-tricarboxylate + H2O [Rocco 2017]
Function in Salmonella enterica subsp. enterica serovar Typhimurium: metabolism (the enzyme is involved in the 2-methylcitric acid cycle, overview) [Rocco 2017]; construction of enzyme-deficient DELTA prpD mutant. The two genes acnD and prpF, encoding 2-methylcitrate dehydratase (AcnD, EC 4.2.1.117) and 2-methyl-aconitate isomerase (SoPrpF, EC 5.3.3.-) from Shewanella oneidensis together can replace gene prpD in Salmonella enterica. SoAcnD and SePrpD synthesize different methylaconitate isomers. The SoPrpF protein isomerizes the product of the AcnD reaction into the PrpD product. Mutant SoPrpF variants with substitutions of residues K73 or C107 fail to support growth with propionate as the sole source of carbon and energy [Rocco 2017]
Variants in Salmonella enterica subsp. enterica serovar Typhimurium: construction of enzyme-deficient DELTA prpD mutant. The two genes acnD and prpF, encoding 2-methylcitrate dehydratase (AcnD, EC 4.2.1.117) and 2-methyl-aconitate isomerase (SoPrpF, EC 5.3.3.-) from Shewanella oneidensis together can replace gene prpD in Salmonella enterica. SoAcnD and SePrpD synthesize different methylaconitate isomers [Rocco 2017]
pH optimum in Salmonella enterica subsp. enterica serovar Typhimurium: 8 (assay at) [Rocco 2017]
Temperature optimum in Salmonella enterica subsp. enterica serovar Typhimurium: 25-37 °C (assay at) [Rocco 2017]
Cloning in Salmonella enterica subsp. enterica serovar Typhimurium: gene prpD, the sequence of prp genes is prpR-prpB-prpC-prpD-prpE, recombinant expression of His-tagged enzyme in Escherichia coli strain BL21(DE3) [Rocco 2017]
Purification in Salmonella enterica subsp. enterica serovar Typhimurium: recombinant His-tagged enzyme from Escherichia coli strain BL21(DE3) by nickel affinity chromatography [Rocco 2017]
Names used in Salmonella enterica subsp. enterica serovar Typhimurium: PrpD [Rocco 2017]; SePrpD [Rocco 2017]; STM0370 [Rocco 2017]

Protein in Vibrio cholerae serotype O1: gene acnD and prpF are both needed for full enzyme activity, they exist in place of or in addition to prpD [Grimek 2004]
Natural substrates and products in Vibrio cholerae serotype O1: 2-Hydroxybutane-1,2,3-tricarboxylate -> (Z)-But-2-ene-1,2,3-tricarboxylate + H2O [Grimek 2004]
Substrates and products in Vibrio cholerae serotype O1: 2-Hydroxybutane-1,2,3-tricarboxylate -> (Z)-But-2-ene-1,2,3-tricarboxylate + H2O (i.e. 2-methylcitrate, best substrate; product: i.e. 2-methyl-cis-aconitate) [Grimek 2004]; citrate -> cis-aconitate + H2O [Grimek 2004]; 2-methylisocitrate and isocitrate are no substrates for AcnD [Grimek 2004]
Metals and ions in Vibrio cholerae serotype O1: Fe2+ (AcnD enzyme possesses 1 unstable iron-sulfur center per monomer, absolutely required for activity, can be reconstituted by Fe2+ under reducing conditions) [Grimek 2004]
Activators (+) in Vibrio cholerae serotype O1: propionate (induces enzyme expression, enzyme is required for growth on propionate) [Grimek 2004]; PrpF (seems to be an accessory protein required to prevent oxidative damage of the Fe/S center of active AcnD enzyme, or is involved in synthesis or repair of the Fe/S cluster present in AcnD) [Grimek 2004]
Cloning in Vibrio cholerae serotype O1: structural genetic organization of prp operon [Grimek 2004]
Names used in Vibrio cholerae serotype O1: PrpD [Grimek 2004]

Protein in Corynebacterium glutamicum: studied in [Peplinski 2010]
Function in Corynebacterium glutamicum: metabolism (2-methylcitrate dehydratase and 1, 2-methylcitrate synthase are involved in energy metabolism and participate in the methylcitrate cycle, which is an important source of energy in the cell) [Peplinski 2010]; ipon silver stess 2-methylcitrate dehydratase and 2-methylcitrate synthase are strongly overexpressed [Peplinski 2010]
Expression in Corynebacterium glutamicum: up-regulated (2-methylcitrate dehydratase is induced 3.6fold by treatment with Ag+, no induction by Co2+) [Peplinski 2010]
Subunits in Corynebacterium glutamicum: x * 55000, SDS-PAGE [Peplinski 2010]
Molecular weight in Corynebacterium glutamicum: 55000 Da (x * 55000, SDS-PAGE) [Peplinski 2010]
pI in Corynebacterium glutamicum: 5.8 (isoelectric focusing) [Peplinski 2010]
Names used in Corynebacterium glutamicum: 2-methylcitrate dehydratase 1 [Peplinski 2010]

Protein in Bacillus subtilis 168: mmgE (P45859) [Reddick 2017, Rocco 2017]
Natural substrates and products in Bacillus subtilis 168: (2S,3S)-2-methylcitrate -> cis-2-methylaconitate (the enzyme is involved in the methylcitric acid cycle) [Reddick 2017]; (2S,3S)-2-hydroxybutane-1,2,3-tricarboxylate -> (Z)-but-2-ene-1,2,3-tricarboxylate + H2O [Rocco 2017]
Substrates and products in Bacillus subtilis 168: (2S,3S)-2-methylcitrate -> cis-2-methylaconitate (the MmgE enzyme is not a stereospecific 2-methylcitrate dehydratase because it can dehydrate at least two of the four diastereomers of 2-methylcitrate to yield either (E)-2-methylaconitate or (Z)-2-methylaconitate) [Reddick 2017]; (2S,3S)-2-hydroxybutane-1,2,3-tricarboxylate -> (E)-but-2-ene-1,2,3-tricarboxylate + H2O [Rocco 2017]; the MmgE enzyme is not a stereospecific 2-methylcitrate dehydratase because it can dehydrate at least two of the four diastereomers of 2-methylcitrate to yield either (E)-2-methylaconitate or (Z)-2-methylaconitate, but the physiological pathways proceed via (Z)-2-methylaconitate, which serves as the substrate for the citB enzyme in the synthesis of 2-methylisocitrate [Rocco 2017]

Protein in Toxoplasma gondii: Q2L8W4 [Limenitakis 2013]
Natural substrates and products in Toxoplasma gondii: 2-methylcitrate -> 2-methyl-cis-aconitate + H2O [Limenitakis 2013]
Localisation in Toxoplasma gondii: cytosol [Limenitakis 2013]
Source tissue in Toxoplasma gondii: tachyzoite [Limenitakis 2013]
Names used in Toxoplasma gondii: PrpD [Limenitakis 2013]

Protein in Mycolicibacterium smegmatis: studied in [Upton 2007]
Natural substrates and products in Mycolicibacterium smegmatis: enzyme of the methylcitrate cycle [Upton 2007]
Names used in Mycolicibacterium smegmatis: methylcitrate dehydratase [Upton 2007]

Protein in Pseudomonas sp.: studied in [Santos 2009]
Substrates and products in Pseudomonas sp.: 2-methylcitrate -> 2-methyl-cis-aconitate + H2O [Santos 2009]
Names used in Pseudomonas sp.: PrpD [Santos 2009]

Protein in Escherichia coli K12: prpD (P77243) [Reddick 2017]
Natural substrates and products in Escherichia coli K12: (2S,3S)-2-methylcitrate -> cis-2-methylaconitate (the enzyme is involved in the methylcitric acid cycle) [Reddick 2017]
Substrates and products in Escherichia coli K12: (2S,3S)-2-methylcitrate -> cis-2-methylaconitate (the MmgE enzyme is not a stereospecific 2-methylcitrate dehydratase because it can dehydrate at least two of the four diastereomers of 2-methylcitrate to yield either (E)-2-methylaconitate or (Z)-2-methylaconitate) [Reddick 2017]

Protein in Rhodobacter capsulatus: studied in [Mohamed Fahmy Gad El-Rab 2006]
Source tissue in Rhodobacter capsulatus: 2-methylcitrate dehydratase is highly induced in cadmium-treated cells [Mohamed Fahmy Gad El-Rab 2006]

Substrates and products in Salmonella enterica JE2170: 2-methylcitrate -> 2-methyl-cis-aconitate + H2O [Rocco 2010]; PrpD does not catabolize 2-methylcitrate which is produced by the Krebs cycle enzyme citrate synthase GltA [Rocco 2010]

Protein in Pseudomonas sp. M1: studied in [Santos 2009]
Substrates and products in Pseudomonas sp. M1: 2-methylcitrate -> 2-methyl-cis-aconitate + H2O [Santos 2009]

Protein in Toxoplasma gondii RH: Q2L8W4 [Limenitakis 2013]
Natural substrates and products in Toxoplasma gondii RH: 2-methylcitrate -> 2-methyl-cis-aconitate + H2O [Limenitakis 2013]

Protein in Salmonella enterica subsp. enterica serovar Typhimurium LT2 / SGSC1412 / ATCC 700720: prpD (P74840) [Rocco 2017]
Natural substrates and products in Salmonella enterica subsp. enterica serovar Typhimurium LT2 / SGSC1412 / ATCC 700720: (2S,3S)-2-hydroxybutane-1,2,3-tricarboxylate -> (Z)-but-2-ene-1,2,3-tricarboxylate + H2O [Rocco 2017]

Protein in Rhodobacter capsulatus B10: studied in [Mohamed Fahmy Gad El-Rab 2006]

Natural substrates and products in Mycolicibacterium smegmatis mc(2)155 / ATCC 700084: enzyme of the methylcitrate cycle [Upton 2007]

Protein in Mycobacterium tuberculosis: studied in [Gould 2006]

Protein in Corynebacterium glutamicum ATCC 13032: studied in [Peplinski 2010]

References:
[Aoki 1980] Aoki, H.; Nakahara, T.; Tabuchi, T. 2-Methylcitrate dehydratase, a new enzyme of propionate metabolism in Saccharomycopsis lipolytica (1980), Curr. Dev. Yeast Res. , Proc. Int. Yeast Symp. (Stewart, G. G. , Russel, I. , eds. ) Pergamon, Toronto, , 435-439.
[Aoki 1981] Aoki, H.; Tabuchi, T. Purification and properties of 2-methylcitrate dehydratase from Yarrowia lipolytica (1981), Agric. Biol. Chem., 45, 2831-2837.
[Tabuchi 1981] Tabuchi, T.; Aoki, H.; Uchiyama, H.; Nakahara, T. 2-Methylcitrate dehydratase, a new enzyme functioning at the methylcitric acid cycle of propionate metabolism (1981), Agric. Biol. Chem., 45, 2823-2929.
[Brock 2002] Brock, M.; Maerker, C.; Schuetz, A.; Voelker, U.; Buckel, W. Oxidation of propionate to pyruvate in Escherichia coli: Involvement of methylcitrate dehydratase and aconitase (2002), Eur. J. Biochem., 269, 6184-6194.
[Gulick 2002] Gulick, A.M.; Horswill, A.R.; Thoden, J.B.; Escalante-Semerena, J.C.; Rayment, I. Pentaerythritol propoxylate: a new crystallization agent and cryoprotectant induces crystal growth of 2-methylcitrate dehydratase (2002), Acta Crystallogr. Sect. D, 58, 306-309.
[Horswill 2001] Horswill, A.R.; Escalante-Semerena, J.C. In vitro conversion of propionate to pyruvate by Salmonella enterica enzymes: 2-methylcitrate dehydratase (PrpD) and aconitase Enzymes catalyze the conversion of 2-methylcitrate to 2-methylisocitrate (2001), Biochemistry, 40, 4703-4713.
[Grimek 2004] Grimek, T.L.; Escalante-Semerena, J.C. The acnD genes of Shewenella oneidensis and Vibrio cholerae encode a new Fe/S-dependent 2-methylcitrate dehydratase enzyme that requires prpF function in vivo (2004), J. Bacteriol., 186, 454-462.
[Blank 2002] Blank, L.; Green, J.; Guest, J.R. AcnC of Escherichia coli is a 2-methylcitrate dehydratase (PrpD) that can use citrate and isocitrate as substrates (2002), Microbiology, 148, 133-146.
[Mohamed Fahmy Gad El-Rab 2006] Mohamed Fahmy Gad El-Rab, S.; Abdel-Fattah Shoreit, A.; Fukumori, Y. Effects of cadmium stress on growth, morphology, and protein expression in Rhodobacter capsulatus B10 (2006), Biosci. Biotechnol. Biochem., 70, 2394-2402.
[Upton 2007] Upton, A.M.; McKinney, J.D. Role of the methylcitrate cycle in propionate metabolism and detoxification in Mycobacterium smegmatis (2007), Microbiology, 153, 3973-3982.
[Gould 2006] Gould, T.A.; van de Langemheen, H.; Munoz-Elias, E.J.; McKinney, J.D.; Sacchettini, J.C. Dual role of isocitrate lyase 1 in the glyoxylate and methylcitrate cycles in Mycobacterium tuberculosis (2006), Mol. Microbiol., 61, 940-947.
[Rocco 2010] Rocco, C.J.; Escalante-Semerena, J.C. In Salmonella enterica, 2-methylcitrate blocks gluconeogenesis (2010), J. Bacteriol., 192, 771-778.
[Santos 2009] Santos, P.M.; Sa-Correia, I. Adaptation to beta-myrcene catabolism in Pseudomonas sp. M1: an expression proteomics analysis (2009), Proteomics, 9, 5101-5111.
[Peplinski 2010] Peplinski, K.; Ehrenreich, A.; Doering, C.; Boemeke, M.; Steinbuechel, A. Investigations on the microbial catabolism of the organic sulfur compounds TDP and DTDP in Ralstonia eutropha H16 employing DNA microarrays (2010), Appl. Microbiol. Biotechnol., 88, 1145-1159.
[Limenitakis 2013] Limenitakis, J.; Oppenheim, R.D.; Creek, D.J.; Foth, B.J.; Barrett, M.P.; Soldati-Favre, D. The 2-methylcitrate cycle is implicated in the detoxification of propionate in Toxoplasma gondii (2013), Mol. Microbiol., 87, 894-908.
[Reddick 2017] Reddick, J.J.; Sirkisoon, S.; Dahal, R.A.; Hardesty, G.; Hage, N.E.; Booth, W.T.; Quattlebaum, A.L.; Mills, S.N.; Meadows, V.G.; Adams, S.L.H.; Doyle, J.S.; Kiel, B.E. First biochemical characterization of a methylcitric acid cycle from Bacillus subtilis strain 168 (2017), Biochemistry, 56, 5698-5711 .
[Rocco 2017] Rocco, C.J.; Wetterhorn, K.M.; Garvey, G.S.; Rayment, I.; Escalante-Semerena, J.C. The PrpF protein of Shewanella oneidensis MR-1 catalyzes the isomerization of 2-methyl-cis-aconitate during the catabolism of propionate via the AcnD-dependent 2-methylcitric acid cycle (2017), PLoS ONE, 12, e0188130 .